Reaction: Protein C (MNXM12779) = an activated protein C (MNXM166879)
Not balanced or not checked.
Compounds:
- Protein C (MNXM12779; chebi:82131)
- an activated protein C (MNXM166879; metacycM:Activated-Protein-C)

The same reaction in each source database:
- ModelSEED: Protein-C = Activated-Protein-C

Names: blood-coagulation factor X activating enzyme; RVV-V; RXN-10792.c; Russell's viper blood coagulation factor X activator; Russell's viper venom factor X activator, RVV-X; Vipera russelli proteinase; metalloproteinase RVV-x; russellysin
EC numbers: 3.4.24.58 (russellysin)
Source identifiers: ModelSEED rxn21127
MetaNetX MNXR175836
